EC 2.4.1.19: cyclomaltodextrin glucanotransferase (BRENDA) (part 5 of 18)
Reaction: Cyclizes part of a (1->4)-alpha-D-glucan chain by formation of a (1->4)-alpha-D-glucosidic bond

Substrates and products (continued):
- maltoheptaose + glycosyl acceptor -> beta-cyclodextrin (ATCC 21783); Niallia circulans [Maekelae 1988]
- maltoheptaose + glycosyl acceptor <=> beta-cyclodextrin (E 192); Niallia circulans [Bovetto 1992a]
- maltoheptaose + L-ascorbic acid -> 2-O-alpha-D-glucopyranosyl-L-ascorbic acid; Geobacillus stearothermophilus, Paenibacillus sp. [Tao 2019]
- maltohexaose + glycosyl acceptor <=> beta-cyclodextrin (E 192); Niallia circulans [Bovetto 1992a]
- maltohexaose + L-ascorbic acid -> 2-O-alpha-D-glucopyranosyl-L-ascorbic acid + ?; Geobacillus stearothermophilus [Tao 2019]
- maltohexaose + L-ascorbic acid <=> L-ascorbic acid-(2-O-alpha-D-glucosyl)6; Geobacillus stearothermophilus [Tanaka 1991]
- maltooligosaccharides + glycosyl acceptor -> cyclodextrins; Paenibacillus macerans [Pongsawasdi 1988]
- maltooligosaccharides + glycosyl acceptor -> cyclodextrins (C31); Niallia circulans [Pongsawasdi 1988]
- maltooligosaccharides + glycosyl acceptor <=> cyclodextrins; Paenibacillus macerans, Geobacillus stearothermophilus [Ivony 1983, Kato 1984, Tanaka 1991]
- maltooligosaccharides + glycosyl acceptor <=> cyclodextrins (ATCC 21783); Niallia circulans [Kato 1984]
- maltopentaose + glycosyl acceptor <=> beta-cyclodextrin (ATCC 21783); Niallia circulans [Maekelae 1988]
- maltopentaose + L-ascorbic acid -> 2-O-alpha-D-glucopyranosyl-L-ascorbic acid; Geobacillus stearothermophilus [Tao 2019]
- maltose + acceptor <=> ?; Geobacillus stearothermophilus [Tanaka 1991]
- maltose + ascorbic acid <=> L-ascorbic acid-2-O-alpha-D-glucoside + D-glucose; Geobacillus stearothermophilus [Tanaka 1991]
- maltose + genistein -> genistein monoglucoside + genistein diglucoside + genistein triglucoside + genistein tetraglucoside; Paenibacillus macerans [Han 2017]
- maltose + glycosyl acceptor -> beta-cyclodextrin; Geobacillus stearothermophilus [Nakamura 1976]
- maltose + glycosyl acceptor -> beta-cyclodextrin (ATCC 21783); Niallia circulans [Nakamura 1976]
- maltose + glycosyl acceptor <=> beta-cyclodextrin; Geobacillus stearothermophilus [Tanaka 1991, Bovetto 1992a]
- maltose + glycosyl acceptor <=> beta-cyclodextrin (E 192, poor substrate); Niallia circulans [Bovetto 1992a]
- maltose + L-ascorbic acid -> 2-O-alpha-D-glucopyranosyl-L-ascorbic acid; Geobacillus stearothermophilus, Paenibacillus macerans, Paenibacillus sp. [Tao 2019]
- maltose + L-ascorbic acid -> 2-O-alpha-D-glucopyranosyl-L-ascorbic acid (20% conversion rate); Bacillus sp. SK 13.002 [Tao 2019]
- maltotetraose + glycosyl acceptor <=> beta-cyclodextrin; Geobacillus stearothermophilus [Tanaka 1991]
- maltotetraose + glycosyl acceptor <=> beta-cyclodextrin (ATCC 21783); Niallia circulans [Maekelae 1988]
- maltotetraose + L-ascorbic acid -> 2-O-alpha-D-glucopyranosyl-L-ascorbic acid; Geobacillus stearothermophilus [Tao 2019]
- maltotriose + glycosyl acceptor -> beta-cyclodextrin; Geobacillus stearothermophilus [Nakamura 1976]
- maltotriose + glycosyl acceptor -> beta-cyclodextrin (ATCC 21783); Niallia circulans [Nakamura 1976, Maekelae 1988]
- maltotriose + glycosyl acceptor <=> beta-cyclodextrin; Geobacillus stearothermophilus [Tanaka 1991, Bovetto 1992a]
- maltotriose + glycosyl acceptor <=> beta-cyclodextrin (E 192); Niallia circulans [Bovetto 1992a]
- maltotriose + L-ascorbic acid -> 2-O-alpha-D-glucopyranosyl-L-ascorbic acid; Geobacillus stearothermophilus, Paenibacillus sp. [Tao 2019]
- maltotriose + maltotetraose <=> maltopentaose; Weizmannia coagulans [Akimaru 1991]
- methanol + maltodextrin -> alpha-methyl-D-glucopyranoside + beta-cyclodextrin; Lysinibacillus sphaericus [Moriwaki 2009]
- methyl-alpha-D-glucoside + glycosyl acceptor -> cyclodextrins; Bacillus sp. (in: Bacteria) [Nakamura 1994]
- naringin + maltodextrin -> ? (cyclization reaction with naringin as acceptor and maltodextrin as donor); Bacillus sp. (in: Bacteria), Bacillus sp. (in: Bacteria) BL-31 [Go 2007]
- native starch + glycosyl acceptor -> alpha-cyclodextrin + beta-cyclodextrin + gamma-cyclodextrin (alpha-cyclodextrin is preferentially produced. With a longer incubation period, the alpha-cyclodextrin to beta-cyclodextrin ratio declines; product: larger cyclodextrins (>8 glucose units) are formed in the initial reaction period); Anaerobranca gottschalkii [Thiemann 2004]
- p-nitrophenyl-(alpha-1,4-glucopyranosyl)2-D-glucose + glycosyl acceptor -> p-nitrophenyl-D-glucose + p-nitrophenyl-alpha-1,4-glucopyranosyl-D-glucose + ? (E 192; product: main product p-nitrophenyl-glucose when chain length of substrate is 4 glucose or less, p-nitrophenyl-alpha-1,4-glucopyranosyl-D-glucose when substrate chain length is 5 or more glucose residues); Niallia circulans [Bovetto 1992b]
- p-nitrophenyl-(alpha-1,4-glucopyranosyl)3-D-glucose + glycosyl acceptor -> p-nitrophenyl alpha-D-glucoside + p-nitrophenyl-alpha-1,4-glucopyranosyl-D-glucose + p-nitrophenyl-(alpha-1,4-glucopyranosyl)2-D-glucose + ? (E 192; product: product proportions 48:31:21); Niallia circulans [Bovetto 1992b]
- p-nitrophenyl-(alpha-1,4-glucopyranosyl)6-D-glucose + glycosyl acceptor -> p-nitrophenyl-glucose + p-nitrophenyl-alpha-1,4-glucopyranosyl-D-glucose + p-nitrophenyl-(glucose)3 + p-nitrophenyl-(alpha-1,4-glucopyranosyl)3-D-glucose + p-nitrophenyl-(alpha-1,4-glucopyranosyl)4-D-glucose + ? (E 192; product: product proportions 33:27:16:6:17); Niallia circulans [Bovetto 1992b]
- p-nitrophenyl-(alpha-1,4-glucopyranosyl)7-D-glucose + glycosyl acceptor -> p-nitrophenyl-glucose + p-nitrophenyl-alpha-1,4-glucopyranosyl-D-glucose + p-nitrophenyl-(alpha-1,4-glucopyranosyl)2-D-glucose + p-nitrophenyl-(alpha-1,4-glucopyranosyl)3-D-glucose + p-nitrophenyl-(alpha-1,4-glucopyranosyl)4-D-glucose + p-nitrophenyl-(alpha-1,4-glucopyranosyl)5-D-glucose + ? (E 192; product: product proportions 16:51:12:13:4:4); Niallia circulans [Bovetto 1992b]
- p-nitrophenyl-(glucose)5 + glycosyl acceptor -> p-nitrophenyl alpha-D-glucoside + p-nitrophenyl 4-O-alpha-D-glucopyranosyl-alpha-D-glucopyranoside + p-nitrophenyl-(alpha-1,4-D-glucopyranosyl)2-D-glucose + p-nitrophenyl-(alpha-1,4-D-glucopyranosyl)3-D-glucose (E 192; product: product proportions 32:50:12 6); Niallia circulans [Bovetto 1992b]
- p-nitrophenyl-(glucose)6 + glycosyl acceptor -> p-nitrophenyl alpha-D-glucoside + p-nitrophenyl 4-O-alpha-D-glucopyranosyl-alpha-D-glucopyranoside + p-nitrophenyl-(alpha-1,4-glucopyranosyl)2-D-glucose + p-nitrophenyl-(alpha-1,4-glucopyranosyl)3-D-glucose + ? (E 192; product: product proportions 18:53:21:8); Niallia circulans [Bovetto 1992b]
- Paselli starch -> beta-cyclodextrin (product: 78% conversion, 1.9fold higher activity with Paselli starch than with soluble starch); Salipaludibacillus agaradhaerens, Salipaludibacillus agaradhaerens WN-I [Ibrahim 2012]
- potato starch + ? -> beta-cyclodextrins (best substrate giving 13.46 mg/l of cyclodextrins after 1 h of incubation at 60°C); Microbacterium terrae, Microbacterium terrae KNR 9 [Rajput 2016]
- potato starch + glycosyl acceptor -> alpha-cyclodextrin + beta-cyclodextrin + gamma-cyclodextrin; Parageobacillus thermoglucosidasius, Parageobacillus thermoglucosidasius CHB1 [Jia 2018]
- potato starch + glycosyl acceptor -> beta-cyclodextrin; Alkalihalobacillus lehensis, Alkalihalobacillus lehensis MLB2 [Elbaz 2015]
- potato starch + glycosyl acceptor -> beta-cyclodextrin + gamma-cyclodextrin; Alkalihalobacillus pseudalcaliphilus, Alkalihalobacillus pseudalcaliphilus 8SB [Zhang 2018]
- potato starch + glycosyl acceptor <=> gamma-cyclodextrin + beta-cyclodextrin; Bacillus sp. (in: Bacteria), Bacillus sp. (in: Bacteria) AL-6 [Fujita 1990]
- potato starch + glycosyl acceptor <=> gamma-cyclodextrin + beta-cyclodextrin (AL-6); Bacillus sp. (in: Bacteria), Bacillus sp. (in: Bacteria) INMIA A7/1, Bacillus sp. (in: Bacteria) AL-6, Bacillus sp. (in: Bacteria) INMIA T4, Bacillus sp. (in: Bacteria) 1011, Bacillus sp. (in: Bacteria) INMIA 1919, Bacillus sp. (in: Bacteria) INMIA t6 [Tonkova 1998]
- potato starch + L-ascorbic acid -> 2-O-alpha-D-glucopyranosyl-L-ascorbic acid; Paenibacillus macerans, Paenibacillus sp. [Tao 2019]
- raw corn starch -> beta-cyclodextrin + gamma-cyclodextrin (product: ratio of beta- to gamma-cyclodextrin products is about 4:1); Alkalihalobacillus pseudalcaliphilus, Alkalihalobacillus pseudalcaliphilus 8SB [Kitayska 2011]
- raw starch -> beta-cyclodextrin + gamma-cyclodextrin (product: sole products, beta- and gamma-cyclodextrin in a ratio of 80%:20%); Alkalihalobacillus pseudalcaliphilus, Alkalihalobacillus pseudalcaliphilus 20RF [Atanasova 2011]
- rice flour + ? -> beta-cyclodextrins; Microbacterium terrae, Microbacterium terrae KNR 9 [Rajput 2016]
- rice starch + glycosyl acceptor -> beta-cyclodextrin (highest activity); Alkalihalobacillus lehensis, Alkalihalobacillus lehensis MLB2 [Elbaz 2015]
- rice starch + L-ascorbic acid -> 2-O-alpha-D-glucopyranosyl-L-ascorbic acid; Paenibacillus macerans, Paenibacillus sp. [Tao 2019]
- sago starch + ? -> beta-cyclodextrins (second best substrate giving 12.96 mg/l of cyclodextrins after 1 h of incubation at 60°C); Microbacterium terrae, Microbacterium terrae KNR 9 [Rajput 2016]
- soluble corn starch + glycosyl acceptor -> beta-cyclodextrin; Bacillus sp. N-227 [Wang 2017]
- soluble potato starch + glycosyl acceptor -> beta-cyclodextrin + alpha-cyclodextrin + gamma-cyclodextrin (the native and recombinant enzymes show 45.2% and 43.2% conversion, respectively); Paenibacillus barengoltzii, Paenibacillus barengoltzii DF 9 R [Castillo 2018]
- soluble potato starch + sucrose -> alpha-cyclodextrin + beta-cyclodextrin + gamma-cyclodextrin; Paenibacillus macerans [Koh 2016]
- soluble potato starch -> alpha-cyclodextrin + beta-cyclodextrin + gamma-cyclodextrin (product: ratio for alpha- to beta- to gamma-cyclodextrin 1:1.3:0.5); Niallia circulans, Niallia circulans DF 9R [Costa 2012]
- soluble potato starch -> alpha-cyclodextrin + beta-cyclodextrin + gamma-cyclodextrin (product: ratio of products is alpha-cyclodextrin to beta-cyclodextrin to gamma-cyclodextrin 1:0.6:0.3); Haloferax mediterranei [Bautista 2012]
- soluble potoato starch -> cyclodextrin; Paenibacillus sp., Paenibacillus sp. A11 [Kaulpiboon 2010b]
- soluble starch + ? -> beta-cyclodextrins (11.7 mg/l of cyclodextrins produced after 1 h of incubation at 60°C); Microbacterium terrae [Rajput 2016]
- soluble starch + cellobiose <=> ?; Paenibacillus macerans [Park 1998]
- soluble starch + D-fructose <=> ?; Geobacillus stearothermophilus, Weizmannia coagulans, Bacillus licheniformis, Niallia circulans, Paenibacillus macerans, Alkalihalobacillus alcalophilus, Thermoactinomyces vulgaris, Salimicrobium halophilum [Abelyan 2002]
- soluble starch + D-galactose <=> ?; Geobacillus stearothermophilus, Paenibacillus macerans, Weizmannia coagulans, Bacillus licheniformis, Niallia circulans, Alkalihalobacillus alcalophilus, Thermoactinomyces vulgaris, Salimicrobium halophilum [Park 1998, Abelyan 2002]
- soluble starch + D-galactose <=> ? (less efficient acceptor); Geobacillus stearothermophilus, Weizmannia coagulans, Bacillus licheniformis, Niallia circulans, Paenibacillus macerans, Alkalihalobacillus alcalophilus, Thermoactinomyces vulgaris, Salimicrobium halophilum [Abelyan 2002]
- soluble starch + D-galactose <=> ? (sufficient activity); Geobacillus stearothermophilus, Weizmannia coagulans, Bacillus licheniformis, Niallia circulans, Paenibacillus macerans [Abelyan 2002]
- soluble starch + D-glucose -> cyclodextrins; Paenibacillus macerans, Paenibacillus macerans BIO-2m [Shibuya 1993, Tomita 1993, Park 1998, Abelyan 2002]
- soluble starch + D-glucose <=> cyclodextrins; Geobacillus stearothermophilus, Geobacillus stearothermophilus TC-91, Bacillus autolyticus, Bacillus autolyticus 11149, Alkalihalobacillus alcalophilus, Salimicrobium halophilum, Geobacillus stearothermophilus B-4006, Salimicrobium halophilum BIO-12H BIO-13H, Alkalihalobacillus alcalophilus BA-4229, Alkalihalobacillus alcalophilus B-3103 [Shibuya 1993, Tomita 1993, Park 1998, Abelyan 2002]
- soluble starch + D-maltose <=> cyclodextrins; Geobacillus stearothermophilus, Niallia circulans, Paenibacillus macerans, Bacillus autolyticus, Bacillus autolyticus 11149, Weizmannia coagulans, Bacillus licheniformis, Alkalihalobacillus alcalophilus, Thermoactinomyces vulgaris, Salimicrobium halophilum [Tomita 1993, Park 1998, Abelyan 2002]
- soluble starch + D-rhamnose <=> ?; Paenibacillus macerans [Park 1998]
- soluble starch + D-sorbose <=> ?; Geobacillus stearothermophilus, Paenibacillus macerans, Weizmannia coagulans, Bacillus licheniformis, Niallia circulans, Alkalihalobacillus alcalophilus, Thermoactinomyces vulgaris, Salimicrobium halophilum, Bacillus licheniformis B-4025, Paenibacillus macerans BIO-2m, Thermoactinomyces vulgaris Tac-3554, Geobacillus stearothermophilus B-4006, Niallia circulans BIO-3m, Bacillus licheniformis BIO-9m, Weizmannia coagulans BIO-13m [Park 1998, Abelyan 2002]
- soluble starch + D-xylose <=> ?; Geobacillus stearothermophilus, Paenibacillus macerans [Park 1998]
- soluble starch + D-xylose <=> ? (less efficient acceptor); Geobacillus stearothermophilus, Weizmannia coagulans, Bacillus licheniformis, Niallia circulans, Paenibacillus macerans, Alkalihalobacillus alcalophilus, Thermoactinomyces vulgaris, Salimicrobium halophilum, Bacillus licheniformis B-4025, Paenibacillus macerans BIO-2m, Thermoactinomyces vulgaris Tac-3554, Geobacillus stearothermophilus B-4006, Salimicrobium halophilum BIO-12H BIO-13H, Niallia circulans BIO-3m, Bacillus licheniformis BIO-9m, Alkalihalobacillus alcalophilus BA-4229, Weizmannia coagulans BIO-13m, Alkalihalobacillus alcalophilus B-3103 [Abelyan 2002]
- soluble starch + glycosyl acceptor -> alpha-cyclodextrin; Bacillus cereus, Bacillus cereus NRC7, Paenibacillus macerans, Paenibacillus macerans JFB05-01, Paenibacillus macerans CCTCC M203062 [Abdel-Naby 2015, Li 2017a, Han 2017]
- soluble starch + glycosyl acceptor -> alpha-cyclodextrin + beta cyclodextrin + gamma-cyclodextrin; Bacillus sp. (in: Bacteria), Paenibacillus macerans, Bacillus sp. (in: Bacteria) 1011, Paenibacillus macerans IAM1243 [Maekelae 1988]
- soluble starch + glycosyl acceptor -> alpha-cyclodextrin + beta cyclodextrin + gamma-cyclodextrin (ATCC 21783); Niallia circulans [Maekelae 1988]
- soluble starch + glycosyl acceptor -> alpha-cyclodextrin + beta-cyclodextrin; Geobacillus stearothermophilus, Geobacillus stearothermophilus ET1/NO2 [Sonnendecker 2019a]
- soluble starch + glycosyl acceptor -> alpha-cyclodextrin + beta-cyclodextrin + gamma-cyclodextrin; Thermoanaerobacter sp., Bacillus sp. Y112 [Schoeffer 2017, Chen 2017]
- soluble starch + glycosyl acceptor -> alpha-cyclodextrin + beta-cyclodextrin + gamma-cyclodextrin (60.3% conversion rate with 3% (w/v) soluble starch); Parageobacillus thermoglucosidasius, Parageobacillus thermoglucosidasius CHB1 [Jia 2018]
- soluble starch + glycosyl acceptor -> beta-cyclodextrin; Priestia megaterium, Bacillus sp. (in: Bacteria), Paenibacillus macerans, Bacillus sp. (in: Bacteria) Ha3-3-2 / ATCC 39612, Paenibacillus macerans IAM1243, Niallia circulans, Bacillus sp. (in: Bacteria) AL-6, Alkalihalobacillus lehensis, Alkalihalobacillus lehensis MLB2, Bacillus sp. (in: Bacteria) I-5, Trichoderma viride [Pongsawasdi 1988, Bovetto 1992a, Fujiwara 1992b, Tomita 1993, Tonkova 1998, Doukyu 2003, Elbaz 2015, Koo 2015, Nazir 2018]
- soluble starch + glycosyl acceptor -> beta-cyclodextrin (C31); Niallia circulans, Niallia circulans C31 [Pongsawasdi 1988]
- soluble starch + glycosyl acceptor -> beta-cyclodextrin (potato starch, small amounts of alpha- and gamma-cyclodextrin); Bacillus autolyticus, Bacillus autolyticus 11149 [Tomita 1993]
- soluble starch + glycosyl acceptor -> beta-cyclodextrin + alpha-cyclodextrin + gamma-cyclodextrin; Niallia circulans, Niallia circulans STB01, Thermoanaerobacter sp. [Li 2016b, Xia 2017]
- soluble starch + glycosyl acceptor -> beta-cyclodextrin + alpha-cylodextrin + gamma-cyclodextrin (45.2% conversion yield); Niallia circulans, Niallia circulans STB01 [Huang 2016]
- soluble starch + glycosyl acceptor -> beta-cyclodextrin + gamma-cyclodextrin (tapioca starch is the best substrate; product: production ratio of beta-cyclodextrin to gamma-cyclodextrin is 0.11/0.89 after 24 h at 60°C, without presence of any selective agents); Bacillus sp. (in: Bacteria), Bacillus sp. (in: Bacteria) G1 [Sian 2004]
- soluble starch + glycosyl acceptor -> cyclodextrin; Paenibacillus macerans [Kim 2003]
- soluble starch + glycosyl acceptor -> cyclodextrins; Niallia circulans, Niallia circulans STB01, Bacillus sp. G-825-6 [Li 2016a, Sonnendecker 2019b]
- soluble starch + glycosyl acceptor -> gamma-cyclodextrin; Paenibacillus macerans, Bacillus sp. G-825-6, Bacillus cereus [Fujita 1990, Akimaru 1991, Tonkova 1998, Sonnendecker 2019a, Lin 2016]
- soluble starch + glycosyl acceptor -> gamma-cyclodextrin + beta-cyclodextrin (product: alpha-cyclodextrin production is not observed at any pH examined. The enzyme produces gamma-cyclodextrin principally at any pH and the ratio of gamma-cyclodextrin to beta-cyclodextrin is always more than 1.7 and 4.7 with 1% and 10% substrate); Bacillus sp. (in: Bacteria), Bacillus sp. (in: Bacteria) G-825-6 [Hirano 2005]
- soluble starch + glycosyl acceptor -> Schardinger beta-dextrin; Bacillus sp. (in: Bacteria), Bacillus sp. (in: Bacteria) AL-6 [Nakamura 1976, Tomita 1993]
- soluble starch + glycosyl acceptor -> Schardinger beta-dextrin (ATCC 21783); Niallia circulans [Nakamura 1976]
- soluble starch + glycosyl acceptor -> Schardinger dextrins; Lederbergia lentus [Sabioni 1992]
- soluble starch + glycosyl acceptor 41.6% conversion; products: xw-6-66 beta-cyclodextrin + alpha-cyclodextrin + gamma-cyclodextrin; Paenibacillus sp. [Li 2017b]
- soluble starch + glycosyl acceptor <=> alpha-cyclodextrin; Bacillus sp. (in: Bacteria), Paenibacillus macerans, Bacillus sp. (in: Bacteria) 1011, Paenibacillus macerans IAM1243, Bacillus cereus, Bacillus cereus NCIMB 13123, Thermococcus sp., Thermococcus sp. B1001 [Maekelae 1988, Fujiwara 1992b, Tonkova 1998, Yamamoto 1999]
- soluble starch + glycosyl acceptor <=> alpha-cyclodextrin (INMIA 1919); Bacillus sp. (in: Bacteria), Bacillus sp. (in: Bacteria) INMIA A7/1, Bacillus sp. (in: Bacteria) AL-6, Bacillus sp. (in: Bacteria) INMIA T4, Bacillus sp. (in: Bacteria) 1011, Bacillus sp. (in: Bacteria) INMIA 1919, Bacillus sp. (in: Bacteria) INMIA t6 [Tonkova 1998]
- soluble starch + glycosyl acceptor <=> alpha-cyclodextrin + beta cyclodextrin + gamma-cyclodextrin; Geobacillus stearothermophilus, Priestia megaterium, Bacillus sp. (in: Bacteria), Paenibacillus macerans, Weizmannia coagulans, Bacillus licheniformis, Niallia circulans, Lederbergia lentus, Bacillus ohbensis, Geobacillus stearothermophilus N2, Niallia circulans 8, Thermoactinomyces vulgaris, Bacillus licheniformis B-4025, Paenibacillus macerans BIO-2m, Thermoactinomyces vulgaris Tac-3554, Geobacillus stearothermophilus B-4006, Niallia circulans BIO-3m, Bacillus licheniformis BIO-9m, Weizmannia coagulans BIO-13m, Thermococcus sp., Thermococcus kodakarensis, Bacillus sp. (in: Bacteria) 1011, Thermococcus sp. B1001, Niallia circulans 251, Thermoanaerobacterium thermosulfurigenes, Bacillus sp. (in: Bacteria) BE101 [Nakamura 1976, Kato 1984, Akimaru 1991, Tonkova 1998, Abelyan 2002, Rashid 2002, Doukyu 2003]
- soluble starch + glycosyl acceptor <=> alpha-cyclodextrin + beta cyclodextrin + gamma-cyclodextrin (ATCC 21783); Niallia circulans [Kato 1984]
- soluble starch + glycosyl acceptor <=> alpha-cyclodextrin + beta cyclodextrin + gamma-cyclodextrin (INMIA A/7; product: INMIA A/7, product proportions 1: 58.4: 7.4); Bacillus sp. (in: Bacteria), Bacillus sp. (in: Bacteria) INMIA A7/1, Bacillus sp. (in: Bacteria) AL-6, Bacillus sp. (in: Bacteria) INMIA T4, Bacillus sp. (in: Bacteria) 1011, Bacillus sp. (in: Bacteria) INMIA 1919, Bacillus sp. (in: Bacteria) INMIA t6 [Tonkova 1998]
- soluble starch + glycosyl acceptor <=> alpha-cyclodextrin + beta cyclodextrin + gamma-cyclodextrin (potato starch, sweet potato starch, rice starch, corn starch, wheat starch; product: potato starch, 20 h at 50°C, ratio 8.1: 8.9: 1.0, various conditions, product proportions 1.0: 1.0: 0.3); Weizmannia coagulans [Akimaru 1991]
- soluble starch + glycosyl acceptor <=> alpha-cyclodextrin + beta cyclodextrin + gamma-cyclodextrin (potato starch, sweet potato starch, rice starch, corn starch, wheat starch; product: producing ratio 5.0: 2.0: 1.0); Paenibacillus macerans [Akimaru 1991]
- soluble starch + glycosyl acceptor <=> alpha-cyclodextrin + beta cyclodextrin + gamma-cyclodextrin (product: 21783, neutral CGTase, 0.4, 14 and 2.5%); Niallia circulans [Nakamura 1976]
- soluble starch + glycosyl acceptor <=> alpha-cyclodextrin + beta cyclodextrin + gamma-cyclodextrin (product: IFO 3490, product proportions 2.7: 1: 1); Paenibacillus macerans, Paenibacillus macerans IAM1243 [Tonkova 1998]
- soluble starch + glycosyl acceptor <=> alpha-cyclodextrin + beta cyclodextrin + gamma-cyclodextrin (product: producing ratio 0.0: 0.0: 1.0); Bacillus subtilis, Bacillus subtilis 313 [Akimaru 1991]
- soluble starch + glycosyl acceptor <=> alpha-cyclodextrin + beta cyclodextrin + gamma-cyclodextrin (product: producing ratio 0.0: 4.0: 1.0); Bacillus ohbensis [Akimaru 1991]
- soluble starch + glycosyl acceptor <=> alpha-cyclodextrin + beta cyclodextrin + gamma-cyclodextrin (product: producing ratio 5.5: 8.0: 1.0); Geobacillus stearothermophilus, Geobacillus stearothermophilus TC-60 [Akimaru 1991]
- soluble starch + glycosyl acceptor <=> alpha-cyclodextrin + beta cyclodextrin + gamma-cyclodextrin (product: product proportions 0.2:9.2:0.6 from gelatinized tapioca starch, 0.2:8.6:1.2 from raw wheat starch); Cytobacillus firmus [Gawande 1999]
- soluble starch + glycosyl acceptor <=> alpha-cyclodextrin + beta cyclodextrin + gamma-cyclodextrin (product: product proportions 1: 2.4: 1); Priestia megaterium, Priestia megaterium No5 [Tonkova 1998]
- soluble starch + glycosyl acceptor <=> alpha-cyclodextrin + beta cyclodextrin + gamma-cyclodextrin (product: product proportions 1: 67: 1.6); Lederbergia lentus [Sabioni 1992]
- soluble starch + glycosyl acceptor <=> alpha-cyclodextrin + beta cyclodextrin + gamma-cyclodextrin (product: product proportions 4.2: 5.9: 1); Geobacillus stearothermophilus, Geobacillus stearothermophilus ET1 [Chung 1998]
- soluble starch + glycosyl acceptor <=> alpha-cyclodextrin + beta cyclodextrin + gamma-cyclodextrin (product: product ratio 2.0:5.0:1.0); Priestia megaterium, Niallia circulans [Akimaru 1991]
- soluble starch + glycosyl acceptor <=> alpha-cyclodextrin + beta cyclodextrin + gamma-cyclodextrin (product: product ratios 43% alpha-cyclodextrin, 46% beta-cyclodextrin and 11% gamma-cyclodextrin); Thermoanaerobacterium thermosulfurigenes, Thermoanaerobacterium thermosulfurigenes EM1 [Tonkova 1998]
- soluble starch + glycosyl acceptor <=> alpha-cyclodextrin + beta cyclodextrin + gamma-cyclodextrin (product: ratio 12: 82: 6); Paenibacillus illinoisensis, Paenibacillus illinoisensis ST-12K [Doukyu 2003]
- soluble starch + glycosyl acceptor <=> alpha-cyclodextrin + beta cyclodextrin + gamma-cyclodextrin (product: strain 251, product proportions 9: 82: 9 with addition of tert-butanol, 15: 65: 20 without solvent); Niallia circulans, Niallia circulans 251 [Doukyu 2003]
- soluble starch + glycosyl acceptor <=> alpha-cyclodextrin + beta cyclodextrin + gamma-cyclodextrin (product: strain ATCC 21783, pH 4.5-4.7, producing ratio 23.5: 1.0: 1.0, pH 7.0 0.2: 6.0: 1.0); Niallia circulans [Akimaru 1991]
- soluble starch + glycosyl acceptor <=> alpha-cyclodextrin + beta-cyclodextrin; Niallia circulans, Niallia circulans 8 [Fujiwara 1992b]
- soluble starch + glycosyl acceptor <=> alpha-cyclodextrin + beta-cyclodextrin (C31; product: product ratio 1: 10.5); Niallia circulans, Niallia circulans C31 [Pongsawasdi 1988]

References:
[Nakamura 1976] Nakamura, N.; Horikoshi, K. Purification and properties of neutral-cyclodextrin glycosyl-transferase of an alkalophilic Bacillus sp. (1976), Agric. Biol. Chem., 40, 1785-1791.
[Ivony 1983] Ivony, K.; Szajani, B.; Seres, G. Immobilization of starch-degrading enzymes. I. A comparative study on soluble and immobilized cyclodextrin glycosyltransferase (1983), J. Appl. Biochem., 5, 158-164.
[Kato 1984] Kato, T.; Horikoshi, K. Immobilzed cyclomaltodextrin glucanotransferase of an alkalophilic Bacillus sp. No. 38-2 (1984), Biotechnol. Bioeng., 26, 595-598.
[Maekelae 1988] Maekelae, M.; Mattsson, P.; Schinina, M.E.; Korpela, T. Purification and properties of cyclomaltodextrin glucanotransferase from an alkalophilic Bacillus (1988), Biotechnol. Appl. Biochem., 10, 414-427.
[Pongsawasdi 1988] Pongsawasdi, P.; Yagisawa, M. Purification and properties of cyclomaltodextrin glucanotransferase from Bacillus circulans (1988), Agric. Biol. Chem., 52, 1099-1103.
[Fujita 1990] Fujita, Y.; Tsubouchi, H.; Inagi, Y.; Tomita, K.; Ozaki, A.; Nakanishi, K. Purification and properties of cyclodextrin glycosyltransferase from Bacillus sp. AL-6 (1990), J. Ferment. Bioeng., 70, 150-154.
[Akimaru 1991] Akimaru, K.; Yagi, T.; Yamamoto, S. Purification and properties of Bacillus coagulans cyclomaltodextrin glucanotransferase (1991), J. Ferment. Bioeng., 71, 322-328.
[Tanaka 1991] Tanaka, M.; Muto, N.; Yamamoto, I. Characterization of Bacillus stearothermophilus cyclodextrin glucanotransferase in ascorbic acid 2-O-alpha-glucoside formation (1991), Biochim. Biophys. Acta, 1078, 127-132.
[Bovetto 1992a] Bovetto, L.J.; Backer, D.P.; Villette, J.R.; Sicard, P.J.; Bouquelet, S.J.L. Cyclomaltodextrin glucanotransferase from Bacillus circulans E 192. I. Purification and characterization of the enzyme (1992), Biotechnol. Appl. Biochem., 15, 48-58.
[Bovetto 1992b] Bovetto, L.J.; Villette, J.R.; Fontaine, I.F.; Sicard, P.J.; Bouquelet, S.J.L. Cyclomaltodextrin glucanotransferase from Bacillus circulans E 192. II. Action Patterns (1992), Biotechnol. Appl. Biochem., 15, 59-68.
[Fujiwara 1992b] Fujiwara, S.; Kakihara, H.; Woo, K.B.; Lejeune, A.; Kanemoto, M.; Sakaguchi, K.; Imanaka, T. Cyclization characteristics of cyclodextrin glucanotransferase are conferred by the NH2-terminal region of the enzyme (1992), Appl. Environ. Microbiol., 58, 4016-4025.
[Sabioni 1992] Sabioni, J.G.; Park, Y.K. production and characterization of cyclodextrin glycosyltransferase from Bacillus lentus (1992), Starch Staerke, 44, 225-229.
[Shibuya 1993] Shibuya, T.; Miwa, Y.; Nakano, M.; Yamauchi, T.; Chaen, H.; Sakai, S.; Kurimoto, M. Enzymatic synthesis of a novel trisaccharide, glucosyl lactoside (1993), Biosci. Biotechnol. Biochem., 57, 56-60.
[Tomita 1993] Tomita, K.; Kaneda, M.; Kawamura, K.; Nakanishi, K. Purification and properties of a cyclodextrin glucanotransferase from Bacillus autolyticus 11149 and selective formation of beta-cyclodextrin (1993), J. Ferment. Bioeng., 75, 89-92.
[Nakamura 1994] Nakamura, A.; Haga, K.; Yamane, K. Four aromatic residues in the active center of cyclodextrin glucanotransferase from alkalophilic Bacillus sp. 1011: effects of replacements on substrate binding and cyclization characteristics (1994), Biochemistry, 33, 9929-9936.
[Chung 1998] Chung, H.C.; Yoon, S.H.; Lee, M.J.; Kim, M.J.; Kweon, K.S.; Lee, I.W.; Kim, J.W.; Oh, B.H.; Lee, H.S.; Spiridonova, V.A.; Park, K.H. Characterization of a thermostable cyclodextrin glucanotransferase isolated from Bacillus stearothermophilus ET1 (1998), J. Agric. Food Chem., 46, 952-959.
[Park 1998] Park, D.C.; Kim, T.K.; Lee, Y.H. Characteristics of transglycosylation reaction of cyclodextrin glucanotransferase in the heterogeneous enzyme reaction system using extrusion starch as a glucosyl donor (1998), Enzyme Microb. Technol., 22, 217-222.
[Tonkova 1998] Tonkova, A. Bacterial cyclodextrin glucanotransferase (1998), Enzyme Microb. Technol., 22, 678-686.
[Gawande 1999] Gawande, B.N.; Goel, A.; Patkar, A.Y.; Nene, S.N. Purification and properties of a novel raw starch degrading cyclomaltodextrin glucanotransferase from Bacillus firmus (1999), Appl. Microbiol. Biotechnol., 51, 504-509.
[Yamamoto 1999] Yamamoto, T.; Shiraki, K.; Fujiwara, S.; Takagi, M.; Fukui, K.; Imanaka, T. In vitro heat effect on functional and conformational changes of cyclodextrin glucanotransferase from hyperthermophilic archaea (1999), Biochem. Biophys. Res. Commun., 265, 57-61.
[Abelyan 2002] Abelyan, V.A.; Balayan, A.M.; Manukyan, L.S.; Afyan, K.B.; Meliksetyan, V.S.; Andreasyan, N.A.; Markosyan, A.A. Characteristics of cyclodextrin production using cyclodextrin glucanotransferases from various groups of microorganisms (2002), Appl. Biochem. Microbiol., 38, 616-624.
[Rashid 2002] Rashid, N.; Cornista, J.; Ezaki, S.; Fukui, T.; Atomi, H.; Imanaka, T. Characterization of an archaeal cyclodextrin glucanotransferase with a novel C-terminal domain (2002), J. Bacteriol., 184, 777-784.
[Doukyu 2003] Doukyu, N.; Kuwahara, H.; Aono, R. Isolation of Paenibacillus illinoisensis that produces cyclodextrin glucanotransferase resistant to organic solvents (2003), Biosci. Biotechnol. Biochem., 67, 334-340.
[Hirano 2005] Hirano, K.; Ishihara, T.; Ogasawara, S.; Maeda, H.; Abe, K.; Nakajima, T.; Yamagata, Y. Molecular cloning and characterization of a novel gamma-CGTase from alkalophilic Bacillus sp. (2005), Appl. Microbiol. Biotechnol., 70, 193-201.
[Thiemann 2004] Thiemann, V.; Donges, C.; Prowe, S.G.; Sterner, R.; Antranikian, G. Characterisation of a thermoalkali-stable cyclodextrin glycosyltransferase from the anaerobic thermoalkaliphilic bacterium Anaerobranca gottschalkii (2004), Arch. Microbiol., 182, 226-235.
[Kim 2003] Kim, W.; Chae, H.; Park, C.; Lee, K. Stability and activity of crosslinking enzyme crystals of cyclodextrin glucanotransferase isolated from Bacillus macerans (2003), J. Mol. Catal. B, 26, 287-292.
[Sian 2004] Sian, H.K.; Said, M.; Hassan, O.; Kamaruddin, K.; Ismail, A.F.; Rahman, R.A.; Mahmood, N.A.N.; Illias, R.M. Purification and characterization of cyclodextrin glucanotransferase from alkalophilic Bacillus sp. G1 (2004), Proc. Biochem., 40, 1101-1111.
[Go 2007] Go, Y.H.; Kim, T.K.; Lee, K.W.; Lee, Y.H. Functional characteristics of cyclodextrin glucanotransferase from alkalophilic Bacillus sp. BL-31 highly specific for intermolecular transglycosylation of bioflavonoids (2007), J. Microbiol. Biotechnol., 17, 1550-1553.
[Moriwaki 2009] Moriwaki, C.; Ferreira, L.; Rodella, J.; Matioli, G. A novel cyclodextrin glycosyltransferase from Bacillus sphaericus strain 41: production, characterization and catalytic properties (2009), Biochem. Eng. J., 48, 124-131.
[Kitayska 2011] Kitayska, T.; Petrova, P.; Ivanova, V.; Tonkova, A.I. Purification and properties of a new thermostable cyclodextrin glucanotransferase from Bacillus pseudalcaliphilus 8SB (2011), Appl. Biochem. Biotechnol., 165, 1285-1295.
[Costa 2012] Costa, H.; Distefano, A.J.; Marino-Buslje, C.; Hidalgo, A.; Berenguer, J.; Biscoglio de Jimenez Bonino, M.; Ferrarotti, S.A. The residue 179 is involved in product specificity of the Bacillus circulans DF 9R cyclodextrin glycosyltransferase (2012), Appl. Microbiol. Biotechnol., 94, 123-130.
[Bautista 2012] Bautista, V.; Esclapez, J.; Perez-Pomares, F.; Martinez-Espinosa, R.M.; Camacho, M.; Bonete, M.J. Cyclodextrin glycosyltransferase: a key enzyme in the assimilation of starch by the halophilic archaeon Haloferax mediterranei (2012), Extremophiles, 16, 147-159.
[Ibrahim 2012] Ibrahim, A.S.; Al-Salamah, A.A.; El-Tayeb, M.A.; El-Badawi, Y.B.; Antranikian, G. A novel cyclodextrin glycosyltransferase from alkaliphilic Amphibacillus sp. NPST-10: purification and properties (2012), Int. J. Mol. Sci., 13, 10505-10522.
[Kaulpiboon 2010b] Kaulpiboon, J.; Prasong, W.; Rimphanitchayakit, V.; Murakami, S.; Aoki, K.; Pongsawasdi, P. Expression and characterization of a fusion protein-containing cyclodextrin glycosyltransferase from Paenibacillus sp. A11 (2010), J. Basic Microbiol., 50, 427-435.
[Atanasova 2011] Atanasova, N.; Kitayska, T.; Bojadjieva, I.; Yankov, D.; Tonkova, A. A novel cyclodextrin glucanotransferase from alkaliphilic Bacillus pseudalcaliphilus 20RF: purification and properties (2011), Process Biochem., 46, 116-122.
[Elbaz 2015] Elbaz, A.F.; Sobhi, A.; ElMekawy, A. Purification and characterization of cyclodextrin beta-glucanotransferase from novel alkalophilic bacilli (2015), Bioprocess Biosyst. Eng., 38, 767-776.
[Abdel-Naby 2015] Abdel-Naby, M.A.; Fouad, A.A.; El-Refai, H.A. Catalytic and thermodynamic properties of glycosylated Bacillus cereus cyclodextrin glycosyltransferase (2015), Int. J. Biol. Macromol., 76, 132-137.
[Li 2016a] Li, Z.; Huang, M.; Gu, Z.; Holler, T.P.; Cheng, L.; Hong, Y.; Li, C. Asp577 mutations enhance the catalytic efficiency of cyclodextrin glycosyltransferase from Bacillus circulans (2016), Int. J. Biol. Macromol., 83, 111-116.
[Koo 2015] Koo, Y.; Lee, H.; Jeon, H.; Choi, H.; Choung, W.; Shim, J. Development and characterization of cyclodextrin glucanotransferase as a maltoheptaose-producing enzyme using site-directed mutagenesis (2015), Protein Eng. Des. Sel., 28, 531-537.
[Wang 2017] Wang, H.; Zhou, W.; Li, H.; Rie, B.; Piao, C. Improved activity of beta-cyclodextrin glycosyltransferase from Bacillus sp. N-227 via mutagenesis of the conserved residues (2017), 3 Biotech, 7, 149 .
[Li 2017a] Li, Y.; Liu, J.; Wang, Y.; Liu, B.; Xie, X.; Jia, R.; Li, C.; Li, Z. A two-stage temperature control strategy enhances extracellular secretion of recombinant alpha-cyclodextrin glucosyltransferase in Escherichia coli (2017), AMB Express, 7, 165 .
[Rajput 2016] Rajput, K.N.; Patel, K.C.; Trivedi, U.B. beta-Cyclodextrin production by cyclodextrin glucanotransferase from an alkaliphile Microbacterium terrae KNR 9 using different starch substrates (2016), Biotechnol. Res. Int., 2016, 2034359 .
[Schoeffer 2017] Schoeffer, J.D.N.; Matte, C.R.; Charqueiro, D.S.; de Menezes, E.W.; Costa, T.M.H.; Benvenutti, E.V.; Rodrigues, R.C.; Hertz, P.F. Effects of immobilization, pH and reaction time in the modulation of alpha-, beta- or gamma-cyclodextrins production by cyclodextrin glycosyltransferase Batch and continuous process (2017), Carbohydr. Polym., 169, 41-49 .
[Tao 2019] Tao, X.; Su, L.; Wu, J. Current studies on the enzymatic preparation 2-O-alpha-D-glucopyranosyl-L-ascorbic acid with cyclodextrin glycosyltransferase (2019), Crit. Rev. Biotechnol., 39, 249-257 .
[Sonnendecker 2019a] Sonnendecker, C.; Zimmermann, W. Domain shuffling of cyclodextrin glucanotransferases for tailored product specificity and thermal stability (2019), FEBS Open Bio, 9, 384-395 .
[Li 2016b] Li, Z.; Huang, M.; Gu, Z.; Holler, T.; Cheng, L.; Hong, Y.; Li, C. Asp577 mutations enhance the catalytic efficiency of cyclodextrin glycosyltransferase from Bacillus circulans (2016), Int. J. Biol. Macromol., 83, 111-116 .
[Koh 2016] Koh, D.W.; Park, M.O.; Choi, S.W.; Lee, B.H.; Yoo, S.H. Efficient biocatalytic production of cyclodextrins by combined action of amylosucrase and cyclodextrin glucanotransferase (2016), J. Agric. Food Chem., 64, 4371-4375 .
[Xia 2017] Xia, L.; Bai, Y.; Mu, W.; Wang, J.; Xu, X.; Jin, Z. Efficient synthesis of glucosyl-beta-cyclodextrin from maltodextrins by combined action of cyclodextrin glucosyltransferase and amyloglucosidase (2017), J. Agric. Food Chem., 65, 6023-6029 .
[Chen 2017] Chen, X.; Huang, L.; Sun, J.; Liu, J.; Wang, W.; Sun, M.; Hao, J. Production and characterization of a new alpha-cyclodextrin glycosyltransferase from a marine strain of Bacillus sp. Y112 (2017), J. Biobased Mat. Bioenergy, 11, 236-241 .
[Lin 2016] Lin, Y.; Show, P.; Yap, Y.; Ariff, A.; Mohammad Annuar, M.; Lai, O.; Tang, T.; Juan, J.; Ling, T. Production of gamma-cyclodextrin by Bacillus cereus cyclodextrin glycosyltransferase using extractive bioconversion in polymer-salt aqueous two-phase system (2016), J. Biosci. Bioeng., 121, 692-696 .
[Nazir 2018] Nazir, S.; Sulistyo, J.; Hashmi, M.; Ho, A.; Khan, M. Enzymatic synthesis of polyphenol glycosides catalyzed by transglycosylation reaction of cyclodextrin glucanotransferase derived from Trichoderma viride (2018), J. Food Sci. Technol., 55, 3026-3034 .
[Han 2017] Han, R.; Ge, B.; Jiang, M.; Xu, G.; Dong, J.; Ni, Y. High production of genistein diglucoside derivative using cyclodextrin glycosyltransferase from Paenibacillus macerans (2017), J. Ind. Microbiol. Biotechnol., 44, 1343-1354 .
[Huang 2016] Huang, M.; Ren, J.; Li, C.; Gu, Z.; Hong, Y.; Cheng, L.; Li, Z. Double mutations enhance beta-cyclization activity of cyclodextrin glycosyltransferase from Bacillus circulans (2016), J. Mol. Catal. B, 133, S100-S105 .
[Sonnendecker 2019b] Sonnendecker, C.; Melzer, S.; Zimmermann, W. Engineered cyclodextrin glucanotransferases from Bacillus sp. G-825-6 produce large-ring cyclodextrins with high specificity (2019), MicrobiologyOpen, 8, e00757 .
[Zhang 2018] Zhang, J.; Li, M.; Zhang, Y. Enhancing the thermostability of recombinant cyclodextrin glucanotransferase via optimized stabilizer (2018), Process Biochem., 67, 64-70 .
[Castillo 2018] Castillo, J.; Caminata Landriel, S.; Sanchez Costa, M.; Taboga, O.A.; Berenguer, J.; Hidalgo, A.; Ferrarotti, S.A.; Costa, H. A single mutation in cyclodextrin glycosyltransferase from Paenibacillus barengoltzii changes cyclodextrin and maltooligosaccharides production (2018), Protein Eng. Des. Sel., 31, 399-407 .
[Li 2017b] Li, Y.; Wei, L.; Zhu, Z.; Li, S.; Wang, J.; Xin, Q.; Wang, H.; Lu, F.; Qin, H. Rational design to change product specificities and thermostability of cyclodextrin glycosyltransferase from Paenibacillus sp. (2017), RSC Adv., 7, 13726-13732 .
[Jia 2018] Jia, X.; Ye, X.; Chen, J.; Lin, X.; Vasseur, L.; You, M. Purification and biochemical characterization of a cyclodextrin glycosyltransferase from Geobacillus thermoglucosidans CHB1 (2018), Starch Staerke, 70, 1700016 .